Organism: Homo sapiens
EC: 2.3.2.23, 2.3.2.24
Specific function: Accepts ubiquitin from the E1 complex and catalyzes its covalent attachment to other proteins. In vitro catalyzes 'Lys-11'- and 'Lys-48'-linked polyubiquitination. Capable, in vitro, to ubiquitinate histone H2A.

Reactions
Adenosine triphosphate + ubiquitin + protein lysine = Adenosine monophosphate + Pyrophosphate + protein N-ubiquityllysine (experimental data)

Associated metabolites
Adenosine triphosphate; Adenosine monophosphate; Pyrophosphate

Pathways
protein ubiquitination; Ubiquitin mediated proteolysis (map04120)

Gene Ontology
Biological process: protein K48-linked ubiquitination; ubiquitin-dependent protein catabolic process; protein K11-linked ubiquitination
Molecular function: ubiquitin-protein ligase activity; ATP binding

Protein: Ubiquitin-conjugating enzyme E2 H (gene UBE2H, UniProt P62256, HMDBP11992, locus 7q32); also called UbcH2, Ubiquitin carrier protein H, Ubiquitin-conjugating enzyme E2-20K, Ubiquitin-protein ligase H